TIMM44 (translocase of inner mitochondrial membrane 44 homolog (yeast))
Signalling relations curated in SPIKE. Organism: Homo sapiens.

- Interacts with: ARAF (IP) [PMID 12620389, 16189514]; TIMM17A (IP) [PMID 16189514]